Ligand: Itgav+Itgb5
Organism: Mus musculus

Receptors in cell-cell communication lists:
1. Adgrb1 (Adhesion G protein-coupled receptor B1): listed by CellChatDB v2; ADGRB signalling; cell-cell contact; PMID 31462748